Relations of Homo sapiens OPALIN in Comparative Toxicogenomics Database, through Pathway Commons

OPALIN is affected by Arsenic Trioxide [PMID 20458559]; benzo[a]pyrene [PMID 27901495]; bisphenol A [PMID 31601247]; bisphenol F [PMID 33476716, 36706583]; butanal [PMID 26079696]; valproic acid [PMID 29154799].